RPS6KA5: innate immunity interactions
Curated in InnateDB. Organism: Homo sapiens.

Phosphorylation of RPS6KA5 by Mapk1 (phosphorylation; RPS6KA5 as enzyme target, Mapk1 as enzyme). protein kinase assay, PMID 9687510
Phosphorylation of ATF2 by RPS6KA5 (phosphorylation; ATF2 as enzyme target, RPS6KA5 as enzyme). protein kinase assay, PMID 15192015
RPS6KA5 interacts with MAPK14 (physical association). anti tag coimmunoprecipitation, PMID 11157753; affinity chromatography technology, PMID 11157753
RPS6KA5 interacts with ZAK (physical association). pull down, epithelial cell, embryonic kidney cell line, PMID 21988832; coimmunoprecipitation, epithelial cell, embryonic kidney cell line, PMID 21988832; affinity chromatography technology, PMID 21988832